The Outer Membrane Beta-barrel Endoprotease, Omptin (Omptin) Family (TC 9.B.50)

Transporter Classification Database family. Class 9: Incompletely Characterized Transport Systems; subclass 9.B: Putative transport proteins. Superfamily: Outer Membrane Pore-forming Protein I (OMPP-I) Superfamily.

The Omptin family is a large family of outer membrane proteases/adhesins, found and studied primarily in enterobacteria (Kukkonen and Korhonen, 2004. They play important roles in the degradation of denatured periplasmic proteins (in E. coli), and funtion in pathogenesis (in Shigella, Escherichia, Yersinia and Salmonella species). In Yersinia pestis, the Pla protein is a plasminogen activator. It both activates plasminogen and inactivates α2-antiplasmin (Suomalainen et al., 2007). It also degrades complement components. In E. coli, omptins, OmpT and OmpP, have been shown to cleave and inactivate cationic antimicrobial peptides (Kukkonen and Korhonen, 2004), and peptide conformation is a specificity determinant (Brannon et al. 2015). OmpT of E. coli cleaves peptide bonds between two basic amino acids using a histidyl residue and an aspartyl residue at the active site of the protease, and surprisingly, this enzyme is functional in high concentrations of urea (Stathopoulos, 1998; Hritonenko and Stathopoulos, 2007). The omptins Pla (Yersinia) and PgtE (Salmonella) attack innate immunity by affecting the plasminogen/plasmin, complement, coagulation, fibrinolysis, and matrix metalloproteinase systems. They also function by enhancing bacterial adhesiveness and invasiveness (Haiko et al., 2009; Yun and Morrissey, 2009; Korhonen et al., 2013). Although the mechanistic details and functions of Pla and PgtE differ, the outcome is the same: enhanced spread and multiplication of Y. pestis and S. enterica in the host. Maximal activity requires association with lipopolysaccharide (Hritonenko and Stathopoulos, 2007). Aprotinin is an omptin protease inhibitor (Brannon et al. 2015).